Brk1 (MGI:MGI:1915406)
Organism: Mus musculus
Type: Gene Ontology causal activity model

Annotated activities:
- Brk1 acts causally upstream of or within positive regulation of cell population proliferation [mutant phenotype: PMID 20861187]
- Brk1 acts causally upstream of or within in utero embryonic development [mutant phenotype: PMID 20861187]
- Brk1 acts causally upstream of or within actin cytoskeleton organization (occurs in embryo) [mutant phenotype: PMID 20861187]
- Brk1 acts causally upstream of or within cell motility [mutant phenotype: PMID 20861187]